FRU transport in Acinetobacter baumannii AYE
Subsystem of iCN718, a genome-scale metabolic model of Acinetobacter baumannii AYE. It holds 1 reaction.

1. D-fructose transport via PEP:Pyr PTS
   D-Fructose [extracellular space] + Phosphoenolpyruvate [cytosol] → D-Fructose 1-phosphate [cytosol] + Pyruvate [cytosol]